Organism: Homo sapiens

Steps in order:

Step 1: D-loop extension by DNA polymerases
Following branch migration, the invading 3' resected ssDNA end of the double-strand break (DSB) acts as a primer for repair DNA synthesis using the complementary strand of the invaded duplex as a template. The replicative DNA polymerases delta (POLD) and likely epsilon (POLE), as well as translesion synthesis (TLS) DNA polymerases eta (POLH) and kappa (POLK) in complex with PCNA, RFC and RPA are implicated in DNA repair synthesis and D-loop extension. While TLS polymerases increase the efficiency of homologous recombination-related DNA synthesis and can directly interact with D-loop proteins RAD51, PALB2 and BRCA2, it is likely that replicative DNA polymerases POLD and POLE, with their high processivity and fidelity, perform the major role in D-loop extension (McIlwraith et al. 2005, Sebesta et al. 2013, Pomerantz et al. 2013, Buisson et al. 2014). In addition, the presence of RAD51-translocases, homologous to yeast Rad54, that remove RAD51 from the 3' invading strand, may be necessary for the catalytic activity of POLD or POLE (Li et al. 2009, Li and Heyer 2009).
Inputs: D-Loop:p-MRN:p-S1981,Ac-K3016-ATM:KAT5:EXO1,DNA2:BLM,WRN:p-S990,Ac-K1249-BRIP1:p-BRCA1-C complex:PALB2:p-T3387-BRCA2:SEM1:p-T309-RAD51:RAD51AP1:CX3 complex + dNTP
Outputs: PPi + Extended D-Loop:p-MRN:p-S1981,Ac-K3016-ATM:KAT5:EXO1,DNA2:BLM,WRN:p-S990,Ac-K1249-BRIP1:p-BRCA1-C complex:PALB2:p-T3387-BRCA2:SEM1:p-T309-RAD51:RAD51AP1:CX3 complex
Compartment: nucleoplasm
Catalysed by: PCNA:POLD,POLE,POLH,POLK:RPA:RFC, DNA-directed DNA polymerase activity (EC 2.7.7.7)
Where:
  D-Loop:p-MRN:p-S1981,Ac-K3016-ATM:KAT5:EXO1,DNA2:BLM,WRN:p-S990,Ac-K1249-BRIP1:p-BRCA1-C complex:PALB2:p-T3387-BRCA2:SEM1:p-T309-RAD51:RAD51AP1:CX3 complex = complex of CX3 complex, D-Loop:p-MRN:p-S1981,Ac-K3016-ATM:KAT5:EXO1,DNA2:BLM,WRN:p-S990,Ac-K1249-BRIP1:p-BRCA1-C complex:PALB2:p-T3387-BRCA2:SEM1:p-T309-RAD51:RAD51AP1
  CX3 complex = complex of RAD51C, XRCC3
  D-Loop:p-MRN:p-S1981,Ac-K3016-ATM:KAT5:EXO1,DNA2:BLM,WRN:p-S990,Ac-K1249-BRIP1:p-BRCA1-C complex:PALB2:p-T3387-BRCA2:SEM1:p-T309-RAD51:RAD51AP1 = complex of p-S990,Ac-K1249-BRIP1, KAT5, BRCA1-C complex:PALB2:p-T3387-BRCA2:SEM1:p-T309-RAD51:RAD51AP1, p-MRN, EXO1,DNA2:BLM,WRN, D-Loop, p-S1981,Ac-K3016-ATM, BCDX2 complex
  p-S990,Ac-K1249-BRIP1: with O-phospho-L-serine at 990, N6-acetyl-L-lysine at 1249
  BRCA1-C complex:PALB2:p-T3387-BRCA2:SEM1:p-T309-RAD51:RAD51AP1 = complex of BRCA1-C complex, RAD51AP1, SEM1:p-T3387-BRCA2:p-T309-RAD51 complex, PALB2
  BRCA1-C complex = complex of p-5S-BRCA1:p-2T-BARD1, p-S327,T847,T859-RBBP8 homotetramer
  p-5S-BRCA1:p-2T-BARD1 = any of p-S988,S1387,S1423,S1457,S1524-BRCA1:p-T714,T734-BARD1, K6PolyUb,p-5S-BRCA1:K6PolyUb,p-2T-BARD1
  p-S988,S1387,S1423,S1457,S1524-BRCA1:p-T714,T734-BARD1 = complex of p-T714,T734-BARD1, p-5S-BRCA1
  p-T714,T734-BARD1: with O-phospho-L-threonine at 714, O-phospho-L-threonine at 734
  p-5S-BRCA1: with O-phospho-L-serine at 988, O-phospho-L-serine at 1387, O-phospho-L-serine at 1423, O-phospho-L-serine at 1457, O-phospho-L-serine at 1524
  K6PolyUb,p-5S-BRCA1:K6PolyUb,p-2T-BARD1 = complex of K6PolyUb,p-T714,T734-BARD1, K6PolyUb,p-5S-BRCA1
  K6PolyUb,p-T714,T734-BARD1: with ubiquitinylated lysine, O-phospho-L-threonine at 714, O-phospho-L-threonine at 734
  K6PolyUb,p-5S-BRCA1: with O-phospho-L-serine at 988, O-phospho-L-serine at 1387, O-phospho-L-serine at 1423, O-phospho-L-serine at 1457, O-phospho-L-serine at 1524, ubiquitinylated lysine
  p-S327,T847,T859-RBBP8 homotetramer = complex of 4 p-S327,T847,T859-RBBP8
  p-S327,T847,T859-RBBP8: with O-phospho-L-serine at 327, O-phospho-L-threonine at 847, O-phospho-L-threonine at 859
  SEM1:p-T3387-BRCA2:p-T309-RAD51 complex = complex of p-T3387-BRCA2:SEM1, 6 p-T309-RAD51
  p-T3387-BRCA2:SEM1 = complex of p-T3387-BRCA2, SEM1
  p-T3387-BRCA2: with O-phospho-L-threonine at 3387
  p-T309-RAD51: with O-phospho-L-threonine at 309
  p-MRN = complex of MRE11A, p-S343-NBN, RAD50
  p-S343-NBN: with O-phospho-L-serine at 343
  EXO1,DNA2:BLM,WRN = any of DNA2:BLM:TOP3A:RMI1:RMI2, EXO1:BLM,WRN, DNA2:WRN
  DNA2:BLM:TOP3A:RMI1:RMI2 = complex of dna2 endonuclease, BTRR complex
  BTRR complex = complex of BLM, RMI2, TOP3A, RMI1
  EXO1:BLM,WRN = complex of BLM,WRN, EXO1
  BLM,WRN = any of BLM, WRN
  DNA2:WRN = complex of dna2 endonuclease, WRN
  p-S1981,Ac-K3016-ATM: with O-phospho-L-serine at 1981, N6-acetyl-L-lysine at 3016
  BCDX2 complex = complex of RAD51D, XRCC2, RAD51C, RAD51B
  dNTP = 2'-deoxyribonucleoside triphosphate
  Extended D-Loop:p-MRN:p-S1981,Ac-K3016-ATM:KAT5:EXO1,DNA2:BLM,WRN:p-S990,Ac-K1249-BRIP1:p-BRCA1-C complex:PALB2:p-T3387-BRCA2:SEM1:p-T309-RAD51:RAD51AP1:CX3 complex = complex of Extended D-Loop:p-MRN:p-S1981,Ac-K3016-ATM:KAT5:EXO1,DNA2:BLM,WRN:p-S990,Ac-K1249-BRIP1:p-BRCA1-C complex:PALB2:p-T3387-BRCA2:SEM1:p-T309-RAD51:RAD51AP1, CX3 complex
  Extended D-Loop:p-MRN:p-S1981,Ac-K3016-ATM:KAT5:EXO1,DNA2:BLM,WRN:p-S990,Ac-K1249-BRIP1:p-BRCA1-C complex:PALB2:p-T3387-BRCA2:SEM1:p-T309-RAD51:RAD51AP1 = complex of p-S990,Ac-K1249-BRIP1, KAT5, BRCA1-C complex:PALB2:p-T3387-BRCA2:SEM1:p-T309-RAD51:RAD51AP1, Extended D-loop, p-MRN, EXO1,DNA2:BLM,WRN, p-S1981,Ac-K3016-ATM, BCDX2 complex
  PCNA:POLD,POLE,POLH,POLK:RPA:RFC = any of Replication Complex, MonoUb:K164-PCNA:RPA:RFC:POLH,POLK
  Replication Complex = complex of RPA heterotrimer, PCNA homotrimer, POLD,POLE, RFC Heteropentamer
  RPA heterotrimer = complex of RPA2, RPA1, RPA3
  PCNA homotrimer = complex of 3 PCNA
  POLD,POLE = any of DNA Polymerase delta tetramer, DNA polymerase epsilon
  DNA Polymerase delta tetramer = complex of POLD2, POLD4, POLD3, POLD1
  DNA polymerase epsilon = complex of POLE2, POLE4, POLE, POLE3
  RFC Heteropentamer = complex of RFC3, RFC1, RFC5, RFC2, RFC4
  MonoUb:K164-PCNA:RPA:RFC:POLH,POLK = complex of POLH,POLK, MonoUb:K164-PCNA:RPA:RFC
  POLH,POLK = any of POLH, POLK
  MonoUb:K164-PCNA:RPA:RFC = complex of RPA heterotrimer, RFC Heteropentamer, MonoUb:K164-PCNA homotrimer
  MonoUb:K164-PCNA homotrimer = complex of 2 PCNA, MonoUb:K164-PCNA
  MonoUb:K164-PCNA = complex of MonoUb-K164-PCNA, Ubiquitin
  MonoUb-K164-PCNA: with ubiquitinylated lysine at 164
  Ubiquitin = any of RPS27A(1-76), UBA52(1-76), UBB(1-76), UBB(77-152), UBB(153-228), UBC(1-76), UBC(77-152), UBC(153-228), UBC(229-304), UBC(305-380), UBC(381-456), UBC(457-532), UBC(533-608), UBC(609-684)
Evidence (PubMed): 15916957, 19074197, 24485656, 23686288, 16337601, 23731732, 10801132, 10856253, 11006276, 19941829
Follows, from another pathway: CX3 complex binds D-loop structures
Followed by: Resolution of D-Loop Structures
Leads on, in another pathway, to: Ligation of DNA and formation of Holliday structures following repair synthesis; MUS81:EME1,EME2 cleaves D-loop; D-loop dissociation and strand annealing

Participating genes (sub-pathways included) (69): ATM, ATR, ATRIP, BARD1, BLM, BRCA1, BRCA2, BRIP1, CHEK1, DNA2, EME1, EME2, EXO1, FIGNL1, FIRRM, GEN1, HUS1, KAT5, MRE11, MUS81, NBN, PALB2, PCNA, POLD1, POLD2, POLD3, POLD4, POLE, POLE2, POLE3, POLE4, POLH, POLK, RAD1, RAD17, RAD50, RAD51, RAD51AP1, RAD51B, RAD51C, RAD51D, RAD9A, RAD9B, RBBP8, RFC1, RFC2, RFC3, RFC4, RFC5, RHNO1, RMI1, RMI2, RPA1, RPA2, RPA3, RPS27A, RTEL1, SEM1, SLX1A, SLX4, SPIDR, TOP3A, TOPBP1, UBA52, UBB, UBC, WRN, XRCC2, XRCC3

These steps make up the pathway: HDR through Homologous Recombination (HRR)
Reactome R-HSA-5685942

Parent pathway: HDR through Homologous Recombination (HRR) or Single Strand Annealing (SSA)
Contains the pathways:
- Resolution of D-Loop Structures
- Homologous DNA Pairing and Strand Exchange

Homology directed repair (HDR) through homologous recombination is known as homologous recombination repair (HRR). HRR occurs after extensive resection of DNA double-strand break (DSB) ends, which creates long 3'-ssDNA overhangs. RAD51 coats 3'-ssDNA overhangs in a BRCA2-controlled fashion, creating invasive RAD51 nucleofilaments. The RAD51 nucleofilament invades a sister chromatid DNA duplex, leading to D-loop formation. After the D-loop is extended by DNA repair synthesis, the resulting recombination intermediates in the form of extended D-loops or double Holliday junctions can be resolved through crossover- or non-crossover-generating processes (reviewed by Ciccia and Elledge 2010).
Evidence (PubMed): 20965415